# ariadne-2
KEGG ortholog K11969
Symbol: ARIH2
EC: 2.3.2.31

Functional classification
- KEGG Orthology (KO) > Brite Hierarchies > Protein families: genetic information processing > Ubiquitin system
- Enzymes > 2. Transferases > 2.3  Acyltransferases > 2.3.2  Aminoacyltransferases > 2.3.2.31  RBR-type E3 ubiquitin transferase
- Ubiquitin system > Ubiquitin ligases (E3) > Single Ring-finger type E3 > RBR proteins

Genes in model organisms
- Homo sapiens (human): ARIH2
- Mus musculus (house mouse): Arih2
- Drosophila melanogaster (fruit fly): ari-2
- Caenorhabditis elegans (nematode): ari-2
- Rattus norvegicus (rat): Arih2
- Danio rerio (zebrafish): arih2

References
- Marteijn JA et al. The ubiquitin ligase Triad1 inhibits myelopoiesis through UbcH7 and Ubc13 interacting domains. Leukemia 23:1480-9 (2009) PMID:19340006
